Pathway figure: Autophagy: regulation
Paper: Autophagy and metabolic changes in obesity-related chronic kidney disease. Joseph Satriano, et al. Nephrol Dial Transplant. 2013 Nov;28(Suppl 4):iv29-iv36. PMC3814227, F2
Text mining of the figure suggests these Homo sapiens genes: IRS1, RHEB, SIRT1

Caption: Autophagy: regulation. A line diagram with arrows as progressive pathways and bars inhibitory is shown. Blue lines are primarily catabolic, whereas black are anabolic. Excessive mTORC1 activity can lead to increases in proteins, growth, adipogenesis and lipogenesis. Combined with an mTORC1 inhibition of autophagy for quality control and removal of dysfunctional proteins and organelles, progression can lead to cell stress. This diagram also illustrates the checks and balances between the catabolic and anabolic pathways, the result if one pathway, mTORC1 as per diabetes, skews that balance, and the reliance of one pathway on the other (i.e. amino acids generated by autophagy for mTORC1 activation, and mTORC1 generation of lysosomes support autophagy).
